Organism: Homo sapiens

Regulation collected from pathway and interaction resources:
PRKCA (Protein kinase C alpha type) acts on [this gene product] [HPRD, PhosphoPoint, PhosphoSite, iPTMnet; PMID 2584239, 8798526]
MAP3K5 (Mitogen-activated protein kinase kinase kinase 5) activates [this gene product] [HPRD, HPRD-phos, PhosphoPoint, PhosphoSite, Wang, iPTMnet; PMID 12819028]
PPP1CA (Serine/threonine-protein phosphatase PP1-alpha catalytic subunit) acts on [this gene product] [DEPOD; PMID 16585947]
PPP1CB (Serine/threonine-protein phosphatase PP1-beta catalytic subunit) acts on [this gene product] [DEPOD; PMID 16585947]
PPP1CC (Serine/threonine-protein phosphatase PP1-gamma catalytic subunit) acts on [this gene product] [DEPOD; PMID 16585947]
Signalling regulators without a cited paper, each acts on [this gene product]: RAF1 [iPTMnet]
AR (Androgen receptor) regulates transcription of [this gene product] [HTRIdb; PMID 20610535]
TEAD1 (Transcriptional enhancer factor TEF-1) induces transcription of [this gene product] [ExTRI, NTNU.Curated; PMID 23220227]
Phosphorylation at Ser189 by MAP3K5 [HPRD; PMID 12819028]; PRKCA [PhosphoSite]
Phosphorylation at Thr191 by MAP3K5 [HPRD, KEA; PMID 12819028]
Phosphorylation at Thr194 by MAP3K5 [HPRD, KEA; PMID 12819028]
Phosphorylation at Ser195 by MAP3K5 [HPRD, KEA; PMID 12819028]
Phosphorylation at Ser198 by MAP3K5 [HPRD, KEA; PMID 12819028]
Phosphorylation at Thr200 by PRKCA [KEA; PMID 2584239]
Phosphorylation at Thr201 by MAP3K5 [HPRD, KEA; PMID 12819028]
Phosphorylation at Thr203 by PRKCA [KEA; PMID 2584239]
Phosphorylation at Thr204 by PRKCA [HPRD; PMID 2584239]; MAP3K5 [HPRD, PhosphoSite]
Phosphorylation at Ser205 by MAP3K5 [HPRD, KEA; PMID 12819028]
Phosphorylation at Ser208 by MAP3K5 [HPRD, PhosphoSite]
Phosphorylation at Thr210 by PRKCA [KEA; PMID 2584239]
Phosphorylation at Thr213 by PRKCA [HPRD, PhosphoSite]
Phosphorylation at Thr281 by PRKCA [KEA; PMID 2584239]
Phosphorylation at Thr284 by PRKCA [KEA; PMID 2584239]
Phosphorylation at Thr291 by PRKCA [KEA; PMID 2584239]
Phosphorylation at Thr294 by PRKCA [HPRD, PhosphoSite]
Binding partners, no direction known: TNNC1 [HINT, HPRD, KEGG, Lit-BM-17, SPIKE; PMID 12840750, 15542288, 31919429, 32521240, 9219516, 9560191, 16189514]; TNNI1 [HINT, HuRI; PMID 15542288]; TNNI3 [BioGRID, HINT, HPRD, KEGG; PMID 11904166, 12840750, 18986304, 31919429, 32521240, 9219516, 9560191]; TPM1 [HINT, HPRD, KEGG; PMID 31919429, 32521240, 6746613]

Intercellular roles and location: intracellular

Target: TNNT2
Identifier: P45379
Protein name: Troponin T, cardiac muscle